Pathway figure: GPCRs in Intracellular Compartments: New Targets for Drug Discovery
Paper: GPCRs in Intracellular Compartments: New Targets for Drug Discovery. Irene Fasciani, et al. Biomolecules. 2022 Oct;12(10):1343. PMC9599219, F2
Automatic matches of the figure's words to Homo sapiens gene names (unchecked): GRK1, GRK4, GRK5, GRK6, GRK7, GRK2, GRK3, PRRT2, PRKCA, PRKCB, PRKCD, PRKCE, PRKCG, PRKCH, PRKCI, PRKCQ, PRKCZ, PRKD3, FZD4, NMUR1, LPAR3, LGR6, MRGPRX3, MRGPRX4, GPR151, OXER1, GPRC6A, MRGPRX1, VN1R17P, GPR166P, GRM1, GRM2, GRM3, GRM4, GRM5, GRM6, GRM7, GRM8, CASR, GABBR1, GABBR2, GPR156, GPR158, GPR179, GPRC5A, GPRC5B, GPRC5C, GPRC5D, EPHB2, MAPK1, MAPK3, AKT1, AKT2, AKT3, PIK3CG, VEGFA, VEGFB, VEGFC, VEGFD, PGF, EP300

Caption: GPCR/β-arrestin-dependent signaling pathway. GPCRs are illustrated as orange transmembrane proteins whose carboxyl groups are shown as gray dots and their N-terminal groups as differently shaped symbols. GPCR phosphorylation processes can take place through the action of GPCR kinases (GRKs) or casein kinase (CKs), represented with red and blue dots, respectively. β-arrestin functions are to reduce GPCR coupling to G proteins, favor the internalization of the receptor in endosomes and signal through the GPCR-β-arrestin complex to promote JNK, ERK, phosphoinositide 3 kinase (PIK3), and Akt signaling. Different degrees of GPCR phosphorylation affect the interaction between receptor and β-arrestin, thus initiating preferential intracellular responses such as β-arrestin mediating ERK, JNK, or GPCR desensitization (barcode theory). In cancer cells, these GPCR–β-arrestin-dependent multiprotein complexes interact with signaling proteins involved in gene transcription: in ovarian cancer, the activation of ET-1R promotes the interaction between β-arr1/p300 and HIF-1α, enhancing the transcription of genes, such as ET-1 and VEGF, required for tumor cell invasion and proangiogenic effects. Meanwhile, in neurodegenerative disease, GPCR–β-arrestin signalosomes exert a crucial neuroprotective effect as shown in the right part of the figure, where the complexed, internalized muscarinic M1 receptor signaling reduces the accumulation of misfolded prion protein (PrPsc).
